MNXR184539: reaction in the MetaNetX namespace

Reaction: 3,8-divinyl chlorophyll a (MNXM1100655) + 2 Reduced-ferredoxins (MNXM681091) = chlorophyll a (MNXM1108239) + 2 Oxidized-ferredoxins (MNXM588581)
Not balanced or not checked.
Compounds:
- 3,8-divinyl chlorophyll a (MNXM1100655; seedM:cpd33531), C55H71MgN4O5, charge 0, SMILES C=CC1=C(C)C2=CC3=C(C=C)C(C)=C4C=C5[C@@H](C)[C@H](CCC(=O)OC/C=C(\C)CCC[C@H](C)CCC[C@H](C)CCCC(C)C)C6=C7C8=C(C(=O)[C@@H]7C(=O)OC)C(C)=C7C=C1N2~[Mg](N43)(N78)N56
- Reduced-ferredoxins (MNXM681091; seedM:cpd28082), Fe2S2*8, charge 5, SMILES [*][*][Fe+2]1([*][*])S[Fe+3]([*][*])([*][*])S1
- chlorophyll a (MNXM1108239; chebi:18230), C55H72MgN4O5, charge 0, SMILES C=CC1=C2C=C3C(C)=C(CC)C4=[N+]3[Mg-2]35N2C(=C1C)C=C1[C@@H](C)[C@H](CCC(=O)OC/C=C(\C)CCC[C@H](C)CCC[C@H](C)CCCC(C)C)C(=[N+]13)C1=C2C(=C(C)C(=C4)N25)C(=O)[C@@H]1C(=O)OC
- Oxidized-ferredoxins (MNXM588581; seedM:cpd27757), Fe2S2*8, charge 6, SMILES [*][*][Fe+3]1([*][*])S[Fe+3]([*][*])([*][*])S1

The same reaction in each source database:
- ModelSEED rxn42317: Chlorophyll a + 2 Oxidized-ferredoxins = 4 H+ + 2 Reduced-ferredoxins + 3,8-divinyl chlorophyll a
